Organism: Lawsonia intracellularis PHE/MN1-00
Source: RegPrecise 3
Regulator type: Transcription factor
Regulation mode: activator
Size: 11 genes in 5 operons
Method: comparative genomics reconstruction; positions are relative to the first gene's start codon

Regulated operons:
- flgE. Sites: GGCAAAAATTTCT at -88 (score 4); GGTACATTTTGCC at -42 (score 3.9). Genes: flgE (LI0348): Flagellar hook protein FlgE.
- LI0887. Site: GGAATTTTTTGCC at -121 (score 4.6). Genes: LI0887: Conserved hypothetical protein.
- fliK-flgD-flgE. Site: TGCAGATTTTTCC at 1 (score 4.4). Genes: fliK (LI0568): Flagellar hook-length control protein FliK; flgD (LI0567): Flagellar basal-body rod modification protein FlgD; flgE (LI0566): Flagellar hook protein FlgE.
- fliD-fliS. Site: GGAAAGATTTCCC at -237 (score 4). Genes: fliD (LI0211): Flagellar hook-associated protein FliD; fliS (LI0210): Flagellar biosynthesis protein FliS.
- LI0746-flgK-flgL-fliW. Site: GGCACAAAATGCC at -8 (score 4.2). Genes: LI0746: FlgN family protein; flgK (LI0747): Flagellar hook-associated protein FlgK; flgL (LI0748): Flagellar hook-associated protein FlgL; fliW (LI0749): Flagellar assembly factor FliW.

Regulon: DVU1063 regulon
Biological process: Motility
Regulator family: Fis
Regulator locus tag: LI1115
Regulog: DVU1063 - Desulfovibrionales
